A KEGG ortholog group

The ortholog described above: Ackermannviridae HNH endonuclease
KEGG ortholog K27224
